EC 5.5.1.15: terpentedienyl-diphosphate synthase (BRENDA)
Reaction: geranylgeranyl diphosphate = terpentedienyl diphosphate
Class: Isomerases > Intramolecular lyases > Intramolecular lyases (only sub-subclass identified to date)
Synonyms: Cyc1
MetaCyc pathways: terpentecin biosynthesis

Protein:
- Kitasatospora griseola, Kitasatospora griseola MF730-N6, Streptomyces lividans [Dairi 2001, Hamano 2002, Eguchi 2003]

Substrates and products:
- geranylgeranyl diphosphate -> terpentedienyl diphosphate; Kitasatospora griseola, Kitasatospora griseola MF730-N6 [Dairi 2001, Hamano 2002]
- geranylgeranyl diphosphate -> terpentedienyl diphosphate (the triggering proton is lost at the end of the cyclization reaction); Streptomyces lividans [Eguchi 2003]

Metals and ions:
- no activity is detected with other divalent metal ions such as Ca2+, Co2+, Cu2+, Fe2+, Mn2+, and Zn2+ at both 1 and 10 mM; Kitasatospora griseola [Hamano 2002]
- Mg2+ (the enzyme activity of the Cyc1 is highest at a concentration of 1 mM but slightly inhibited at a concentration of 10 mM (decreased 40%)); Kitasatospora griseola [Hamano 2002]

Activators (+):
- 20% glycerol, 5 mM 2-mercaptoethanol, and 0.1% Tween 80 are required for the full activity of the Cyc1; Kitasatospora griseola [Hamano 2002]

Inhibitors (-):
- EDTA; Kitasatospora griseola [Hamano 2002]
- geranylgeranyl diphosphate (above 0.05 mM); Kitasatospora griseola [Hamano 2002]

KM:
- 0.0642 mM for geranylgeranyl diphosphate; Kitasatospora griseola [Hamano 2002]

Molecular weight:
- 50000 Da (gel filtration); Kitasatospora griseola [Hamano 2002]

pH optimum:
- 6.8 (Tris-HCl buffer); Kitasatospora griseola [Hamano 2002]

Temperature optimum:
- 25-30 °C; Kitasatospora griseola [Hamano 2002]

Temperature range:
- 25-50 °C (25-30: optimum, 50°C, no activity detected above); Kitasatospora griseola [Hamano 2002]

Thermal stability:
- 30 °C (full activity after incubation at 30°C in 0.05 M Tris-HCl buffer for 1 h); Kitasatospora griseola [Hamano 2002]

Cloning:
- heterologous expression of the cyclase genes in Streptomyces lividans and Escherichia coli; Kitasatospora griseola [Dairi 2001]

Names used:
- Cyc1; Kitasatospora griseola [Hamano 2002]

References:
[Dairi 2001] Dairi, T.; Hamano, Y.; Kuzuyama, T.; Itoh, N.; Furihata, K.; Seto, H. Eubacterial diterpene cyclase genes essential for production of the isoprenoid antibiotic terpentecin (2001), J. Bacteriol., 183, 6085-6094.
[Hamano 2002] Hamano, Y.; Kuzuyama, T.; Itoh, N.; Furihata, K.; Seto, H.; Dairi, T. Functional analysis of eubacterial diterpene cyclases responsible for biosynthesis of a diterpene antibiotic, terpentecin (2002), J. Biol. Chem., 277, 37098-37104.
[Eguchi 2003] Eguchi, T.; Dekishima, Y.; Hamano, Y.; Dairi, T.; Seto, H.; Kakinuma, K. A new approach for the investigation of isoprenoid biosynthesis featuring pathway switching, deuterium hyperlabeling, and 1H NMR spectroscopy. The reaction mechanism of a novel streptomyces diterpene cyclase (2003), J. Org. Chem., 68, 5433-5438.